Pathway: acetyl-CoA biosynthesis
Organism: Photorhabdus laumondii subsp. laumondii (strain DSM 15139 / CIP 105565 / TT01) (Photorhabdus luminescens subsp. laumondii)

Class: Metabolic intermediate biosynthesis

Sub-pathway: acetyl-CoA from acetate
Step 1 of 2: Acetate kinase, gene ackA (plu3095), UniProt Q7N2I1, EC 2.7.2.1
  acetate + ATP = acetyl phosphate + ADP [RHEA:11352]
  Cofactors: Mg(2+), Mn(2+)
  Location: Cytoplasm
  Function: Catalyzes the formation of acetyl phosphate from acetate and ATP. Can also catalyze the reverse reaction.
  Evidence for the pathway: by sequence model
